A KEGG ortholog group

[Functional classification]
- KEGG Orthology (KO) > Brite Hierarchies > Protein families: signaling and cellular processes > Domain-containing proteins not elsewhere classified
- Domain-containing proteins not elsewhere classified > Other domain-containing proteins > JAKMIP domain-containing proteins

The ortholog described above: janus kinase and microtubule-interacting protein 3
KEGG ortholog K24785
Symbol: JAKMIP3

[Genes in model organisms]
- Homo sapiens (human): JAKMIP3
- Mus musculus (house mouse): Jakmip3
- Rattus norvegicus (rat): Jakmip3
- Danio rerio (zebrafish): jakmip3

[References]
- Cruz-Garcia D et al. Identification and characterization of two novel (neuro)endocrine long coiled-coil proteins. FEBS Lett 581:3149-56 (2007) PMID:17572408
